Protein SST2 (SST2, UniProt P11972)

Organism: Saccharomyces cerevisiae S288C

Function
GTPase-activating protein for Gpa1p; regulates desensitization to alpha factor pheromone; also required to prevent receptor-independent signaling of the mating pathway; member of the RGS (regulator of G-protein signaling) family. - SGD

Regulation
Protein SST2 inhibits (-) Guanine nucleotide-binding protein alpha-1 subunit